Mechanism of AA on attenuating hypertrophic and fibrotic differentiation
Asiatic acid attenuates hypertrophic and fibrotic differentiation of articular chondrocytes via AMPK/PI3K/AKT signaling pathway. Na Liu, et al. Arthritis Res Ther. 2020;22:112. PMC7218496, F9

Schematic diagram of the mechanism of AA on attenuating hypertrophic and fibrotic differentiation

Candidate Homo sapiens genes, from OCR of the figure and alias matching: SOX9, COL1A1, COL2A1, ACAN, RUNX2, COL10A1
